Organisms with evidence: not recorded in this copy
Source: MetaCyc
The source copy stores no step order; order and directions below are inferred from shared metabolites.

Reaction steps:
1. testosterone + an oxidized unknown electron carrier => 1-dehydrotestosterone + a reduced unknown electron carrier (EC 1.3.99.4)
   enzyme: testosterone delta1-dehydrogenase, gene not recorded
2. 1-dehydrotestosterone + a reduced unknown electron carrier => delta1-dihydrotestosterone + an oxidized unknown electron carrier (EC 1.3.99.-)
   no enzyme is linked to this step in the database
3. delta1-dihydrotestosterone + H2O => 1,17-dihydroxyandrostan-3-one
   enzyme: 3-oxo-delta1-steroid hydratase/dehydrogenase, gene not recorded
4. 1,17-dihydroxyandrostan-3-one + an oxidized unknown electron carrier => 17-hydroxyandrostan-1,3-dione + a reduced unknown electron carrier
   enzyme: 3-oxo-delta1-steroid hydratase/dehydrogenase, gene not recorded
5. 17-hydroxyandrostan-1,3-dione + an oxidized unknown electron carrier => androstan-1,3,17-trione + a reduced unknown electron carrier (EC 1.1.1.-)
   no enzyme is linked to this step in the database
6. delta1-dihydrotestosterone + an oxidized unknown electron carrier => androsta-1-ene-3,17-dione + a reduced unknown electron carrier (EC 1.1.1.-)
   no enzyme is linked to this step in the database
   follows step 2

The pathway described above is: testosterone degradation (anaerobic)

Identifier: PWY-8155
Pathway class: Steroid Degradation
Expected taxonomic range: Bacteria
